GLP2R (Homo sapiens): relations recorded in Comparative Toxicogenomics Database
This database curates links between chemicals and genes. Its gene-to-gene pairs are inferred by rule, often only because both genes are linked to the same chemical, so the cited papers may not show a direct effect.

GLP2R has its expression controlled by INS [PMID 28628672].
GLP2R is affected by 3-isobutyl-1-methyl-7H-xanthine [PMID 28628672]; CGP 52608 [PMID 28238834]; Delta(9)-tetrahydrocannabinol [PMID 29691375]; benzo[a]pyrene [PMID 32234424]; bisphenol A [PMID 28628672]; cisplatin [PMID 27392435]; dexamethasone [PMID 28628672]; indometacin [PMID 28628672]; methotrexate [PMID 24449571]; nickel sulfate [PMID 22714537]; paracetamol [PMID 26690555]; silicon dioxide [PMID 25895662].
GLP2R is in a complex with RORA.